# IL17C
Organism: Homo sapiens
Identifier: Q9P0M4
Protein name: Interleukin-17C

Regulation collected from pathway and interaction resources:
NFKB1 (Nuclear factor NF-kappa-B p105 subunit) induces transcription of IL17C [CytReg, DoRothEA-A, ExTRI, HTRI, HTRIdb, TRRUST, DoRothEA confidence A; PMID 21628458]
NFKB1 complex induces transcription of IL17C [CytReg, DoRothEA-A, ExTRI, HTRI, TRRUST; PMID 21628458]
NFKB1+NFKB2 complex induces transcription of IL17C [CytReg, DoRothEA-A, ExTRI, HTRI, TRRUST; PMID 21628458]
NFKB1+REL complex induces transcription of IL17C [CytReg, DoRothEA-A, ExTRI, HTRI, TRRUST; PMID 21628458]
NFKB1+RELA complex induces transcription of IL17C [CytReg, DoRothEA-A, ExTRI, HTRI, TRRUST; PMID 21628458]
NFKB1+RELB complex induces transcription of IL17C [CytReg, DoRothEA-A, ExTRI, HTRI, TRRUST; PMID 21628458]
NFKB2 complex induces transcription of IL17C [CytReg, DoRothEA-A, ExTRI, HTRI, TRRUST; PMID 21628458]
NFKB2+REL complex induces transcription of IL17C [CytReg, DoRothEA-A, ExTRI, HTRI, TRRUST; PMID 21628458]
NFKB2+RELA complex induces transcription of IL17C [CytReg, DoRothEA-A, ExTRI, HTRI, TRRUST; PMID 21628458]
NFKB2+RELB complex induces transcription of IL17C [CytReg, DoRothEA-A, ExTRI, HTRI, TRRUST; PMID 21628458]
REL complex induces transcription of IL17C [CytReg, DoRothEA-A, ExTRI, HTRI, TRRUST; PMID 21628458]
RELA complex induces transcription of IL17C [CytReg, DoRothEA-A, ExTRI, HTRI, TRRUST; PMID 21628458]
RELA (Transcription factor p65) induces transcription of IL17C [CytReg, DoRothEA-A, ExTRI, HTRI, HTRIdb, TRRUST, DoRothEA confidence A; PMID 21628458]
RELA+RELB complex induces transcription of IL17C [CytReg, DoRothEA-A, ExTRI, HTRI, TRRUST; PMID 21628458]
RELB complex induces transcription of IL17C [CytReg, DoRothEA-A, ExTRI, HTRI, TRRUST; PMID 21628458]
REL+RELA complex induces transcription of IL17C [CytReg, DoRothEA-A, ExTRI, HTRI, TRRUST; PMID 21628458]
REL+RELB complex induces transcription of IL17C [CytReg, DoRothEA-A, ExTRI, HTRI, TRRUST; PMID 21628458]

Intercellular roles and location: extracellular, ligand, secreted